IQCB1
Type: protein
Organism: Homo sapiens
Identifier: Q15051
Protein name: IQ calmodulin-binding motif-containing protein 1

Curated causal relations that act on it:
- MARCHF7 (E3 ubiquitin-protein ligase MARCHF7) destabilizes IQCB1 by ubiquitination at Lys48 (LGSSELKkIKQDIYC).
  Evidence (PMID 28498859; Homo sapiens): MARCH7 induces K48 ubiquitination of NPHP5 and protein degradation, while BBS11 triggers K63 ubiquitination and protein delocalization. Unlike the catalytically inactive mutant , wild type MARCH7 was able to trigger NPHP5 ubiquitination (XREF_FIG).